N-(4-(6-(4-(1-(4-fluorophenyl)ethyl)piperazin-1-yl)pyrimidin-4-yloxy)benzo(d)thiazol-2-yl)acetamide
organism not stated, Comparative Toxicogenomics Database, MeSH C523410

N-(4-(6-(4-(1-(4-fluorophenyl)ethyl)piperazin-1-yl)pyrimidin-4-yloxy)benzo(d)thiazol-2-yl)acetamide results in decreased activity of protein:
- TRPV1 (PMID 18351744)
